RNASE2CP (Homo sapiens): relations recorded in Comparative Toxicogenomics Database

RNASE2CP is affected by cadmium atom [PMID 24376830]; perfluorohexanesulfonic acid [PMID 25812627]; perfluorooctane-1-sulfonic acid [PMID 25812627].